Drug: Trolamine salicylate (USP)
KEGG drug D08501
Also called: Salicylic acid trolamine; Salicylic acid triethanolamine; Arthricream (TN)

## Properties
  Formula: C6H15NO3. C7H6O3
  Exact mass: 287.1369
  Mol weight: 287.31
  Component: Trolamine, Salicylic acid

## Efficacy
  Analgesic, Anti-inflammatory, Antipyretic, Keratolytic

## Targets
  PTGS1 (COX1)
  PTGS2 (COX2)

## Pathways of the targets
  Arachidonic acid metabolism (hsa00590)

## Class
  Anti-inflammatory
  DG01504  Nonsteroidal anti-inflammatory drug (NSAID)
  DG01909  Anti-inflammatory drug, salicylic acid derivatives

## Classification
  Anatomical Therapeutic Chemical (ATC) classification > D DERMATOLOGICALS > D03 PREPARATIONS FOR TREATMENT OF WOUNDS AND ULCERS > D03A CICATRIZANTS > D03AX Other cicatrizants > D03AX12 Trolamine
  Drug groups > Anti-inflammatory > DG01504  Nonsteroidal anti-inflammatory drug (NSAID) > DG01909  Anti-inflammatory drug, salicylic acid derivatives
  Target-based classification of drugs > Enzymes > Oxidoreductases (EC1) > Prostaglandin synthase > PTGS1 (COX1)
  Target-based classification of drugs > Enzymes > Oxidoreductases (EC1) > Prostaglandin synthase > PTGS2 (COX2)

## Comment
  Salicylic acid derivative
  ATC code: D03AX12

## Cross-references
  CAS: 2174-16-5
  PubChem: 96025186
  LigandBox: D08501
